Pathway: GMP biosynthesis
Organism: Pelodictyon phaeoclathratiforme (strain DSM 5477 / BU-1)

Class: Purine metabolism

Sub-pathway: GMP from XMP (L-Gln route)
Step 1 of 1: GMP synthase [glutamine-hydrolyzing], gene guaA (Ppha_2644), UniProt B4SFX7, EC 6.3.5.2
  XMP + L-glutamine + ATP + H2O = GMP + L-glutamate + AMP + diphosphate + 2 H(+) [RHEA:11680]
  Evidence for the pathway: by sequence model
